WBP2 (WW domain binding protein 2)
Homo sapiens, PhosphoSitePlus regulatory sites

Protein type: Cell development/differentiation; Nuclear receptor co-regulator
UniProt: Q969T9

Modified sites with a known effect (3):
- Y192 phosphorylation: MMDGAMGyVQPPPPP | function: molecular association, regulation; intracellular localization | process: carcinogenesis, induced; cell growth, induced; transcription, induced | protein binding: ER-alpha (induced) | note: epithelial-mesenchymal transition induced | PMID 21642474
- K222 ubiquitylation: STPAAEAkAAEAAAS | function: protein degradation | process: carcinogenesis, inhibited; cell growth, inhibited; transcription, inhibited | note: in vitro transformation inhibited | PMID 27578003
- Y231 phosphorylation: AEAAASAyYNPGNPH | function: molecular association, regulation; intracellular localization | process: carcinogenesis, induced; cell growth, induced; transcription, induced | protein binding: ER-alpha (induced) | note: epithelial-mesenchymal transition induced | PMID 21642474
